Protein GltF (gltF, b3214, UniProt P28721)

Organism: Escherichia coli K-12 MG1655
General function: plasma membrane
Specific function: Involved in induction of the so-called NTR enzymes in response to nitrogen deprivation, as well as in glutamate biosynthesis. May mediate the glutamate-dependent repression of the GLT operon.

Gene Ontology
Function: integral component of membrane; outer membrane-bounded periplasmic space; plasma membrane